sodium silicate
Rattus norvegicus, Comparative Toxicogenomics Database, MeSH C005691

Sodium silicate results in increased activity of protein:
- Mmp13, Mmp2, Mmp9 (PMID 37100362)

Sodium silicate results in decreased expression of protein:
- Bcl2, Tnf (PMID 37100362)

Sodium silicate results in increased expression of protein:
- Got1, Gpt (PMID 37100362)

Effects on cell and tissue processes:
- sodium silicate results in decreased cell redox homeostasis, in Brain (PMID 37100362)
- sodium silicate results in decreased cell redox homeostasis, in Liver, Kidney (PMID 37100362)
- sodium silicate results in increased positive regulation of lipid catabolic process, in Brain (PMID 37100362)
- sodium silicate results in increased positive regulation of lipid catabolic process, in Liver, Kidney (PMID 37100362)
